hp26695 (BioModels MODEL2404260001): Riboflavin metabolism
Organism: an unnamed organism
8 reactions and 6 genes.
The model assigns no subsystems; reactions are grouped by the KEGG pathway of their KEGG reaction, so a group may be only a fragment of its pathway.

1. 3,4-Dihydroxy-2-butanone-4-phosphate synthase, EC 4.1.99.12
   D-Ribulose 5-phosphate => 3,4-dihydroxy-2-butanone 4-phosphate + Formate + H+  (cytosol)
   Genes: ribA or ribB

2. Diaminohydroxyphosphoribosylaminopyrimidine deaminase, EC 3.5.4.26
   2 5 Diamino 6 hydroxy 4 5 phosphoribosylamino pyrimidine + H2O + H+ => 5-Amino-6-(5'-phosphoribosylamino)uracil + Ammonium  (cytosol)
   Genes: HP1505

3. 5-amino-6-(5-phosphoribosylamino)uracil reductase, EC 1.1.1.193
   5-Amino-6-(5'-phosphoribosylamino)uracil + H+ + NADPH => 5-Amino-6-(5'-phosphoribitylamino)uracil + NADP+  (cytosol)

4. Pyrimidine phosphatase, EC 3.1.3.-, 3.1.3.104
   5-Amino-6-(5'-phosphoribitylamino)uracil + H2O => 4-(1-D-Ribitylamino)-5-aminouracil + Phosphate  (cytosol)

5. FMN reductase, EC 1.5.1.-, 1.5.1.29, 1.5.1.38, 1.5.1.39
   FMN + H+ + NADPH <=> Reduced FMN + NADP+  (cytosol)
   Genes: HP0642 and fldA

6. FMN adenylyltransferase, EC 2.7.7.2
   ATP C10H12N5O13P3 + FMN => FAD + Diphosphate  (cytosol)
   Genes: HP1087

7. Riboflavin kinase, EC 2.7.1.26
   Riboflavin C17H20N4O6 + ATP C10H12N5O13P3 => ADP C10H12N5O10P2 + FMN  (cytosol)
   Genes: HP1087

8. Acid phosphatase (FMN), EC 3.1.3.102, 3.1.3.-, 3.1.3.2
   FMN + H2O => Phosphate + Riboflavin C17H20N4O6 + H+  (cytosol)